Other reactions (part 26 of 36)

ModelSEED model template for mycobacteria. Each reaction is followed by the functional roles that bring it into a model.

O2 + H+ + phenazine-1-carboxylic acid + NADH-P-OR-NOP <=> H2O + 1-phenazinecarboxylic acid, 2-hydroxy + NAD-P-OR-NOP (rxn25342; gapfilling)
H+ + 1-phenazinecarboxylic acid, 2-hydroxy => CO2 + 2-hydroxy-5,10-diazaanthracene (rxn25345; gapfilling)
H2O + Acceptor + L-sorbosone 2,6-lactone <=> H+ + L-Sorbosonate + Donor-H2 (rxn25347; gapfilling)
O2 + emodin dianthrone <=> 2 H2O + 1,3,4,6,8,15-Hexahydroxy-10,13-dimethyl-dibenzo[a,o]perylene-7,16-dione (rxn25350; gapfilling)
1,3,4,6,8,15-Hexahydroxy-10,13-dimethyl-dibenzo[a,o]perylene-7,16-dione <=> 2 H+ + Hypericin (rxn25351; gapfilling)
Glucosylated-Glucose-Acceptors + IAA-Asp <=> IAA-Asp-N-Glc + Non-Glucosylated-Glucose-Acceptors (rxn25352; gapfilling)
Glucosylated-Glucose-Acceptors + IAA-Glu <=> IAA-Glu-N-Glc + Non-Glucosylated-Glucose-Acceptors (rxn25353; gapfilling)
Indoleacetate + Glucosylated-Glucose-Acceptors <=> IAA-N-Glc + Non-Glucosylated-Glucose-Acceptors (rxn25354; gapfilling)
H2O + IAA-Asp-N-Glc <=> L-Aspartate + IAA-N-Glc (rxn25355; gapfilling)
H2O + IAA-Glu-N-Glc <=> L-Glutamate + IAA-N-Glc (rxn25356; gapfilling)
IAA-Val => 6-OH-IAA-Val (rxn25357; gapfilling)
IAA-Phe => 6-OH-IAA-Phe (rxn25358; gapfilling)
ATP + L-Valine + Indoleacetate => PPi + AMP + H+ + IAA-Val (rxn25361; gapfilling)
ATP + L-Phenylalanine + Indoleacetate => PPi + AMP + H+ + IAA-Phe (rxn25362; gapfilling)
H+ + 2-indolinone-3-acetate + Glucosylated-Glucose-Acceptors <=> 1-O-{2-oxoindol-3-ylacetyl)-beta-D-glucopyranoside + Non-Glucosylated-Glucose-Acceptors (rxn25364; gapfilling)
2-oxindole-3-acetyl-asp + Glucosylated-Glucose-Acceptors <=> OxIAA-Asp-N-Glc + Non-Glucosylated-Glucose-Acceptors (rxn25367; gapfilling)
2'-(5''-triphosphoribosyl)-3'-dephospho-CoA + apo-malonate-decarboxylases <=> PPi + Holo-malonate-decarboxylases (rxn25372; gapfilling)
OxIAA-Asp-N-Glc + Glucosylated-Glucose-Acceptors <=> OxIAA-Asp-N-Glc-Glc + Non-Glucosylated-Glucose-Acceptors (rxn25373; gapfilling)
H+ + 2-acetyl-4-(3-acetyl-2,4,6-trihydroxy-5-methylphenyl)-3,5-dihydroxy-4-methylcyclohexa-2,5-dien-1-one => H2O + (S)-usnate (rxn25379; gapfilling)
2-indolinone-3-acetate => 3-OH-2-oxindole-3-acetate (rxn25380; gapfilling)
3-OH-2-oxindole-3-acetate + Glucosylated-Glucose-Acceptors <=> Dioxindole-3-Acetyl-3-O-hexoses + Non-Glucosylated-Glucose-Acceptors (rxn25381; gapfilling)
DMAPP + Geranyldiphosphate + deoxycohumulone <=> 2 PPi + H+ + Hyperforin (rxn25382; gapfilling)
8 Isopentenyldiphosphate + Farnesyldiphosphate => 8 PPi + all-trans-undecaprenyl diphosphate (rxn25383; gapfilling)
9 Isopentenyldiphosphate + Farnesyldiphosphate => 9 PPi + all-trans-dodecaprenyl diphosphate (rxn25384; gapfilling)
Sedoheptulose7-phosphate => Phosphate + 2-epi-5-epi-valiolone (rxn25385; gapfilling)
2-epi-5-epi-valiolone <=> 5-epi-valiolone (rxn25386; gapfilling)
5-epi-valiolone => H2O + valienone (rxn25387; gapfilling)
ATP + valienone => ADP + H+ + valienone-7-phosphate (rxn25389; gapfilling)
validone-7-phosphate => 2 H+ + valienone-7-phosphate (rxn25391; gapfilling)
Dichloroacetate => Oxalate (rxn25397; gapfilling)
Trichloroethanol + UDP-GLUCOSE <=> UDP + H+ + trichloroethanol glucoside (rxn25399; gapfilling)
2-Oxobutyrate => 5-hydroxy-2-oxopentanoate (rxn25411; gapfilling)
5-hydroxy-2-oxopentanoate <=> H2O + 2-keto-4-pentenoate (rxn25412; gapfilling)
2-keto-4-pentenoate <=> 2 H+ + 2-oxopenta-3,4-dienoate (rxn25413; gapfilling)
2-oxopenta-3,4-dienoate <=> 2-(2-methylidenecyclopropyl)-2-oxoacetate (rxn25414; gapfilling)
H2O + Acetyl-CoA + 2-(2-methylidenecyclopropyl)-2-oxoacetate => CoA + H+ + 2-hydroxy-2-(2-methylidenecyclopropyl)butanedioic acid (rxn25415; gapfilling)
2-hydroxy-2-(2-methylidenecyclopropyl)butanedioic acid <=> 2-hydroxy-3-(2-methylidenecyclopropyl)butanedioic acid (rxn25416; gapfilling)
2-hydroxy-3-(2-methylidenecyclopropyl)butanedioic acid => 2 H+ + 2-(2-methylidenecyclopropyl)-3-oxobutanedioic acid (rxn25417; gapfilling)
CO2 + 2-methylene-alpha-oxocyclopropanepropanoic acid => H+ + 2-(2-methylidenecyclopropyl)-3-oxobutanedioic acid (rxn25418; gapfilling)
L-Alanine + 2-methylene-alpha-oxocyclopropanepropanoic acid => Pyruvate + L-Hypoglycin (rxn25419; gapfilling)
1-methylpyrrolidine-2-acetyl-CoA => Acetyl-CoA + 1-Methylpyrrolinium (rxn25435; gapfilling)
Acetyl-CoA + 1-methylpyrrolidine-2-acetyl-CoA <=> CoA + 4-(1-methyl-2-pyrrolidinyl)-3-oxobutanoyl-CoA (rxn25436; gapfilling)
4-(1-methyl-2-pyrrolidinyl)-3-oxobutanoyl-CoA => CoA + 4-(1-methyl-2-pyrrolidinyl)-3-oxobutanoate methyl ester (rxn25437; gapfilling)
4-(1-methyl-2-pyrrolidinyl)-3-oxobutanoate methyl ester => 4-(1-methyl-5-hydroxy-2-pyrrolidinyl)-3-oxobutanoate methyl ester (rxn25438; gapfilling)
4-(1-methyl-5-hydroxy-2-pyrrolidinyl)-3-oxobutanoate methyl ester <=> H2O + 2-carbomethoxy-3-tropinone (rxn25439; gapfilling)
H+ + 1-Methylpyrrolinium + acetonedicarboxylate <=> CO2 + 4-(1-methyl-2-pyrrolidinyl)-3-oxobutanoate (rxn25443; gapfilling)
4-(1-methyl-2-pyrrolidinyl)-3-oxobutanoate + Methylated-methyl-acceptors <=> 4-(1-methyl-2-pyrrolidinyl)-3-oxobutanoate methyl ester + Demethylated-methyl-acceptors (rxn25444; gapfilling)
S-Adenosyl-L-methionine + DMKH2-9 => S-Adenosyl-homocysteine + H+ + MKH2-9 (rxn25447; gapfilling)
S-Adenosyl-L-methionine + (S)-isoandrocymbine <=> S-Adenosyl-homocysteine + H+ + O-Methylandrocymbine (rxn25450; gapfilling)
NADPH + O-Methylandrocymbine <=> NADP + Colcemid (rxn25451; gapfilling)
NADPH + Colcemid => NADP + Deacetylcolchicine (rxn25452; gapfilling)
Acetyl-CoA + Deacetylcolchicine => CoA + H+ + Colchicine (rxn25453; gapfilling)
S-Adenosyl-L-methionine + DMKH2-6 => S-Adenosyl-homocysteine + H+ + Menaquinol6 (rxn25456; gapfilling)
H+ + 3-heptaprenyl-4-hydroxybenzoate => CO2 + 2-heptaprenylphenol (rxn25457; gapfilling)
NADPH + O2 + H+ + 2-heptaprenylphenol => H2O + NADP + 2-heptaprenyl-6-hydroxyphenol (rxn25458; gapfilling)
NADPH + O2 + H+ + 2-methoxy-6-(all-trans-heptaprenyl)phenol => H2O + NADP + 2-methoxy-6-all trans-heptaprenyl-2-methoxy-1,4-benzoquinol (rxn25459; gapfilling)
NADPH + O2 + H+ + 6-methoxy-3-methyl-2-all-trans-heptaprenyl-1,4-benzoquinol => H2O + NADP + 2-heptaprenyl-3-methyl-5-hydroxy-6-methoxy-1,4-benzoquinol (rxn25460; gapfilling)
H+ + 3-decaprenyl-4-hydroxybenzoate => CO2 + 2-decaprenylphenol (rxn25461; gapfilling)
NADPH + O2 + H+ + 2-decaprenylphenol => H2O + NADP + 2-decaprenyl-6-hydroxyphenol (rxn25462; gapfilling)
NADPH + O2 + H+ + 2-methoxy-6-(all-trans-decaprenyl)phenol => H2O + NADP + 2-methoxy-6-all trans-decaprenyl-2-methoxy-1,4-benzoquinol (rxn25463; gapfilling)
O2 + 6-methoxy-3-methyl-2-all-trans-decaprenyl-1,4-benzoquinol + Donor-H2 <=> H2O + Acceptor + 3-demethylubiquinol-10 (rxn25464; gapfilling)
2 NADP + 2 H+ + 4 e- <=> 2 NADPH (rxn25467; gapfilling)
O2 + 2 H+ + 2-methoxy-6-(all-trans-nonaprenyl)phenol => H2O + 2-methoxy-6-all trans-nonaprenyl-2-methoxy-1,4-benzoquinol (rxn25468; gapfilling)
NADH + O2 + H+ + 2-nonaprenyl-3-methyl-6-methoxy-1,4-benzoquinol <=> H2O + NAD + 3-demethylubiquinol-9 (rxn25469; gapfilling)
NADPH + O2 + H+ + 3-Octaprenyl-4-hydroxybenzoate => H2O + NADP + 3,4-dihydroxy-5-all-trans-octaprenylbenzoate (rxn25474; gapfilling)
NADPH + O2 + H+ + Nonaprenyl-4-hydroxybenzoate => H2O + NADP + 3,4-dihydroxy-5-all-trans-nonaprenylbenzoate (rxn25475; gapfilling)
NADPH + O2 + H+ + 3-decaprenyl-4-hydroxybenzoate => H2O + NADP + 3,4-dihydroxy-5-all-trans-decaprenylbenzoate (rxn25476; gapfilling)
H+ + 3-(3,7,11,15,19,23-octamethyltetracosa-2,6,10,14,18,22-hexaenyl) -4-hydroxy-5-methoxy-benzoic acid => CO2 + 2-Octaprenyl-6-methoxyphenol (rxn25479; gapfilling)
H+ + 3-(3,7,11,15,19,23-nonamethyltetracosa-2,6,10,14,18,22-hexaenyl) -4-hydroxy-5-methoxy-benzoic acid => CO2 + 2-methoxy-6-(all-trans-nonaprenyl)phenol (rxn25480; gapfilling)
H+ + 3-(3,7,11,15,19,23-decamethyltetracosa-2,6,10,14,18,22-hexaenyl) -4-hydroxy-5-methoxy-benzoic acid => CO2 + 2-methoxy-6-(all-trans-decaprenyl)phenol (rxn25481; gapfilling)
NADPH + O2 + H+ + 3-heptaprenyl-4-hydroxybenzoate => H2O + NADP + 3,4-dihydroxy-5-all-trans-heptaprenylbenzoate (rxn25482; gapfilling)
H+ + 3-(3,7,11,15,19,23-heptamethyltetracosa-2,6,10,14,18,22-hexaenyl) -4-hydroxy-5-methoxy-benzoic acid => CO2 + 2-methoxy-6-(all-trans-heptaprenyl)phenol (rxn25483; gapfilling)
Tropine + ACYL-COA <=> CoA + O-acyltropines (rxn25486; gapfilling)
H2O + NAD + 4,4'-Diaponeurosporen-4-al <=> NADH + 2 H+ + 4,4'-Diaponeurosporenic acid (rxn25490; gapfilling)
H+ + 4,4'-Diaponeurosporenic acid + NDP-glucoses <=> Glycosyl-4,4'-diaponeurosporenoate + Nucleoside-Diphosphates (rxn25491; gapfilling)
2 NADPH + 2 H+ + Fatty-Acyl-CoA <=> 2 NADP + CoA + Long-chain-alcohols (rxn25507; gapfilling)
Ubiquinol-8 + Acceptor <=> Ubiquinone-8 + Donor-H2 (rxn25512; gapfilling)
Acceptor + ubiquinol(9) <=> Ubiquinone-9 + Donor-H2 (rxn25513; gapfilling)
Acceptor + ubiquinol(10) <=> Ubidecarenone + Donor-H2 (rxn25514; gapfilling)
H2O + NH3 + Ubidecarenone => CO2 + 7 H+ + rhodoquinone-10 (rxn25515; gapfilling)
Icosanoyl-CoA + 1-Dodecanol => CoA + arachidoyl dodecanoate (rxn25516; gapfilling)
H2O + NH3 + Ubiquinone-9 => CO2 + 7 H+ + rhodoquinone-9 (rxn25517; gapfilling)
S-Adenosyl-L-methionine + DMKH2-10 => S-Adenosyl-homocysteine + H+ + MKH2-10 (rxn25518; gapfilling)
S-Adenosyl-L-methionine + DMKH2-11 => S-Adenosyl-homocysteine + H+ + MKH2-11 (rxn25519; gapfilling)
S-Adenosyl-L-methionine + demethylmenaquinol-12 => S-Adenosyl-homocysteine + H+ + MKH2-12 (rxn25520; gapfilling)
10 Isopentenyldiphosphate + Farnesyldiphosphate => 10 PPi + all-trans-tridecaprenyl diphosphate (rxn25521; gapfilling)
S-Adenosyl-L-methionine + DMKH2-13 => S-Adenosyl-homocysteine + H+ + MKH2-13 (rxn25522; gapfilling)
7-deoxyloganetate + UDP-GLUCOSE <=> UDP + H+ + 7-Deoxyloganate (rxn25524; gapfilling)
6 ATP + 3 Glycine + 3 L-Threonine + 3 2,3-Dihydroxybenzoate <=> 3 H2O + 6 PPi + 6 AMP + 3 H+ + Corynebactin (rxn25527; gapfilling)
PPi + L-threonyl-AMP => ATP + H+ + L-Threonine (rxn25529; gapfilling)
ATP + coenzyme F420-2 => PPi + F390-A (rxn25532; gapfilling)
ATP + L-Glutamate + GLN-tRNAs <=> PPi + AMP + H+ + L-glutamyl-tRNAGln (rxn25533; gapfilling)
H2O + 4-isopropenyl-7-methyloxepan-2-one => H+ + 6-Hydroxy-3-isopropenylheptanoates (rxn25538; gapfilling)
NAD + (3R,6R)-6-hydroxy-3-isopropenylheptanoate <=> NADH + H+ + (3R)-3-Isopropenyl-6-oxoheptanoate (rxn25547; gapfilling)
ATP + CoA + (3R)-3-Isopropenyl-6-oxoheptanoate <=> ADP + Phosphate + (3R)-3-Isopropenyl-6-oxoheptanoyl-CoA (rxn25548; gapfilling)
Fumarate + m-Xylene => (3-methylbenzyl)succinate (rxn25560; gapfilling)
NAD + (3S,6R)-6-hydroxy-3-isopropenyl-heptanoate <=> NADH + H+ + (3S)-3-Isopropenyl-6-oxoheptanoate (rxn25561; gapfilling)
ATP + CoA + (3S)-3-Isopropenyl-6-oxoheptanoate <=> ADP + Phosphate + (3S)-3-Isopropenyl-6-oxoheptanoyl-CoA (rxn25562; gapfilling)
Succinyl-CoA + (3-methylbenzyl)succinate <=> Succinate + (3-methylbenzyl)succinyl-CoA (rxn25563; gapfilling)
(3-methylbenzyl)succinyl-CoA + Acceptor <=> (3-methylphenyl)itaconyl-CoA + Donor-H2 (rxn25570; gapfilling)
H2O + 6-isopropenyl-3-methyloxepan-2-one => H+ + 6-H-5-I-2-methylhexanoates (rxn25573; gapfilling)
H2O + 3'-Amino-3'-deoxy-AMP <=> Phosphate + 3'-amino-3'-deoxy adenosine (rxn25576; gapfilling)
L-Tyrosine + 3'-amino-3'-deoxy adenosine <=> H2O + N6,N6,O-tridemethylpuromycin (rxn25577; gapfilling)
Acetyl-CoA + N6,N6,O-tridemethylpuromycin => CoA + H+ + N-acetyl-N6,N6,O-tridemethylpuromycin (rxn25578; gapfilling)
H2O + CoA + (3-methylphenyl)itaconyl-CoA + Acceptor <=> Succinyl-CoA + 3-methylbenzoyl-CoA + Donor-H2 (rxn25579; gapfilling)
S-Adenosyl-L-methionine + N-acetyl-N6,N6,O-tridemethylpuromycin => S-Adenosyl-homocysteine + H+ + N-acetyl-N6,O-didemethylpuromycin (rxn25580; gapfilling)
S-Adenosyl-L-methionine + N-acetyl-N6,O-didemethylpuromycin <=> S-Adenosyl-homocysteine + H+ + N-Acetyl-O-demethylpuromycin (rxn25581; gapfilling)
Dihydrostreptomycin 6-phosphate => 2 H+ + Streptomycin 6-phosphate (rxn25595; gapfilling)
Fe(II)-NA => Nicotianamine + Fe+2 (rxn25597; gapfilling)
NADPH + O2 + H+ + (1'S)-averantin => H2O + NADP + (1'S,5'R)-hydroxyaverantin (rxn25607; gapfilling)
NAD + (1'S,5'R)-hydroxyaverantin <=> NADH + H+ + 5'-ketoaverantin (rxn25610; gapfilling)
NADPH + O2 + H+ + hydroxyversicolorone => H2O + NADP + 3-(2-(acetyloxy)ethyl)-2,3-dihydro-2,4,6,8-tetrahydroxyanthra(2,3-b)furan-5,10-dione (rxn25614; gapfilling)
H2O + 3-(2-(acetyloxy)ethyl)-2,3-dihydro-2,4,6,8-tetrahydroxyanthra(2,3-b)furan-5,10-dione => Acetate + versiconal (rxn25615; gapfilling)
NADPH + H+ + hydroxyversicolorone => NADP + versicolorone (rxn25616; gapfilling)
NADPH + H+ + 3-(2-(acetyloxy)ethyl)-2,3-dihydro-2,4,6,8-tetrahydroxyanthra(2,3-b)furan-5,10-dione => NADP + 9,10-Anthracenedione, 2-(3-(acetyloxy)-1-(hydroxymethyl)propyl)-1,3,6,8-tetrahydroxy-, (-)- (rxn25617; gapfilling)
NADPH + H+ + versiconal <=> NADP + 9,10-anthracenedione, 1,3,6,8-tetrahydroxy-2-(3-hydroxy-1-(hydroxymethyl)propyl)-, (-)- (rxn25618; gapfilling)
NADPH + O2 + H+ + versicolorone => H2O + NADP + 9,10-Anthracenedione, 2-(3-(acetyloxy)-1-(hydroxymethyl)propyl)-1,3,6,8-tetrahydroxy-, (-)- (rxn25619; gapfilling)
H2O + 9,10-Anthracenedione, 2-(3-(acetyloxy)-1-(hydroxymethyl)propyl)-1,3,6,8-tetrahydroxy-, (-)- => Acetate + 9,10-anthracenedione, 1,3,6,8-tetrahydroxy-2-(3-hydroxy-1-(hydroxymethyl)propyl)-, (-)- (rxn25620; gapfilling)
versiconal => H2O + Versicolorin C (rxn25621; gapfilling)
NADPH + Versicolorin C => NADP + 3 H+ + anthra[2,3-b]furo[3,2-d]furan-5,10-dione, 3a,12a-dihydro-4,6,8-trihydroxy-, (3aS-cis)- (rxn25622; gapfilling)
H2O + Oxamate => NH3 + Oxalate (rxn25636; gapfilling)
NADPH + H+ + Acetoacetyl-ACP <=> NADP + Beta-3-hydroxybutyryl-ACPs (rxn25637; gapfilling)
NADPH + H+ + Crotonyl-ACPs <=> NADP + Butyryl-ACP (rxn25638; gapfilling)
NADP + Decanoyl-ACP <=> NADPH + H+ + Trans-D2-decenoyl-ACPs (rxn25643; gapfilling)
NADP + Myristoyl-ACPs <=> NADPH + 2 H+ + (2E)-Tetradecenoyl-[acp] (rxn25646; gapfilling)
Malonyl-acyl-carrierprotein- + Myristoyl-ACPs <=> CO2 + 3-oxohexadecanoyl-acp + ACP (rxn25647; gapfilling)
H2O + Palmitoleoyl-ACPs <=> H+ + Palmitoleic acid + ACP (rxn25653; gapfilling)
NADP + R-3-hydroxypetroselinoyl-ACPs <=> NADPH + 3-oxo-petroselinoyl-ACPs (rxn25657; gapfilling)
2 H+ + R-3-hydroxypetroselinoyl-ACPs <=> H2O + Petrosel-2-enoyl-ACPs (rxn25658; gapfilling)
H2O + Cis-vaccenoyl-ACPs <=> H+ + ACP + (Z)-11-octadecenoic acid (rxn25660; gapfilling)
NADPH + H+ + a cis-vaccen-2-enoyl-[acp] <=> NADP + Cis-vaccenoyl-ACPs (rxn25663; gapfilling)
Formaldehyde + H+ + 4-hydroxy-5-methyl-3-2H-furanone <=> H2O + (2E)-ethylidene-4-hydroxy-5-methyl-3(2H)-furanone (rxn25664; gapfilling)
H+ + Acetaldehyde + 4-hydroxy-5-methyl-3-2H-furanone <=> H2O + (2E)-2-ethylidene-4-hydroxy-5-methyl-3(2H)-furanone (rxn25665; gapfilling)
H+ + Propanal + 4-hydroxy-5-methyl-3-2H-furanone <=> H2O + (2E)-4-hydroxy-5-methyl-2-propylidene-3(2H)-furanone (rxn25666; gapfilling)
H+ + Butanal + 4-hydroxy-5-methyl-3-2H-furanone <=> H2O + (2E)-2-butylidene-4-hydroxy-5-methyl-3(2H)-furanone (rxn25667; gapfilling)
NADPH + H+ + (2E)-ethylidene-4-hydroxy-5-methyl-3(2H)-furanone => NADP + 4-hydroxy-2,5-dimethyl-3(2H)-furanone (rxn25668; gapfilling)
NADPH + (2E)-2-ethylidene-4-hydroxy-5-methyl-3(2H)-furanone => NADP + 2-ethyl-4-hydroxy-2-methyl-3(2H)-furanone (rxn25669; gapfilling)
NADPH + (2E)-2-butylidene-4-hydroxy-5-methyl-3(2H)-furanone => NADP + 2-butyl-4-hydroxy-5-methyl-3(2H)-furanone (rxn25670; gapfilling)
beta-D-Fructose 1,6-bisphosphate <=> 4-hydroxy-5-methyl-3-2H-furanone (rxn25671; gapfilling)
NADPH + (2E)-4-hydroxy-5-methyl-2-propylidene-3(2H)-furanone => NADP + 4-hydroxy-5-methyl-2-propyl-3(2H)-furanone (rxn25672; gapfilling)
furaneol (enol form) => 4-hydroxy-2,5-dimethyl-3(2H)-furanone (rxn25673; gapfilling)
S-Adenosyl-L-methionine + furaneol (enol form) <=> S-Adenosyl-homocysteine + H+ + methoxyfuraneol (enol form) (rxn25674; gapfilling)
NAD + UDP-GLUCOSE <=> NADH + H+ + UDP-3-ketoglucose (rxn25677; gapfilling)
L-Glutamine + 2 H+ + UDP-3-ketoglucose <=> L-Glutamate + UDP-kanosamine (rxn25678; gapfilling)
H2O + UDP-kanosamine => UDP + H+ + Kanosamine (rxn25679; gapfilling)
Phosphate + Acyl-[acyl-carrier protein] <=> ACP + Acyl-Phosphates (rxn25683; gapfilling)
Glycerol-3-phosphate + Acyl-Phosphates <=> Phosphate + ACYL-SN-GLYCEROL-3P (rxn25684; gapfilling)
ATP + AHBA + Polyketide-ACP-Proteins <=> PPi + AMP + Amino-Hydroxybenzoyl-Acps (rxn25686; gapfilling)
NADPH + 4 H+ + Malonyl-CoA + 2 D-methylmalonyl-CoA + Amino-Hydroxybenzoyl-Acps <=> NADP + 3 CoA + 3 CO2 + Rifamycin-Tetraketide-Acps (rxn25687; gapfilling)
Rifamycin-Tetraketide-Acps <=> Rifamycin-Cyc-Pentaketide-Acps (rxn25688; gapfilling)
H2O + O2 + Primary-Amines <=> NH3 + H2O2 + Aldehydes (rxn25689; gapfilling)
H2O + O2 + Monoamines <=> H2O2 + Aldehydes + Primary-Amines (rxn25691; gapfilling)
O2 + cis-octadec-9-enoyl-coa + Donor-H2 <=> 2 H2O + Linoleoyl-CoA + Acceptor (rxn25694; gapfilling)
4 NADPH + 14 H+ + Malonyl-CoA + 5 D-methylmalonyl-CoA + Rifamycin-Cyc-Pentaketide-Acps <=> 2 H2O + 4 NADP + 6 CoA + 6 CO2 + Rifamycin-Undecaketide-Acps (rxn25696; gapfilling)
ADPglucose + D-Glucose <=> ADP + H+ + TRHL (rxn25697; gapfilling)
Rifamycin-Undecaketide-Acps <=> Proansamycin X + Polyketide-ACP-Proteins (rxn25698; gapfilling)
Proansamycin X => 3 H+ + 34alpha-deoxy-rifamycin W (rxn25699; gapfilling)
34alpha-deoxy-rifamycin W => Rifamycin W (rxn25700; gapfilling)
D-Glucose + UDP-GLUCOSE <=> UDP + H+ + TRHL (rxn25702; gapfilling)
16:1-delta9-CoA <=> 2 H+ + 16:2-delta9,12-CoA (rxn25703; gapfilling)
16:2-delta9,12-CoA <=> 2 H+ + 16:3-delta9,12,15-CoA (rxn25704; gapfilling)
2 H+ + Malonyl-CoA + Palmitoyl-ACP <=> CoA + CO2 + 3-Oxostearoyl-[acp] (rxn25716; gapfilling)
O2 + H+ + NADH-P-OR-NOP + Thalian-diols <=> 2 H2O + Desaturated-Thalian-diols + NAD-P-OR-NOP (rxn25723; gapfilling)
(E)-2-methylbutanal oxime <=> (Z)-2-methylbutanal oxime (rxn25729; gapfilling)
(Z)-2-methylbutanal oxime => H2O + 2-methylbutyronitrile (rxn25731; gapfilling)
NADPH + O2 + H+ + 2-methylbutyronitrile => H2O + NADP + 2-Hydroxy-2-methylbutyronitriles (rxn25732; gapfilling)
H+ + Malonyl-CoA + Lauroyl-CoA => CoA + CO2 + 3-Oxotetradecanoyl-CoA (rxn25735; gapfilling)
H+ + Malonyl-CoA + Myristoyl-CoA => CoA + CO2 + 3-Oxopalmitoyl-CoA (rxn25736; gapfilling)
H+ + Malonyl-CoA + Butyryl-ACP => CoA + CO2 + 3-Oxohexanoyl-[acp] (rxn25737; gapfilling)
H+ + Malonyl-CoA + Octanoyl-ACP => CoA + CO2 + 3-oxodecanoyl-acp (rxn25739; gapfilling)
H+ + Malonyl-CoA + Decanoyl-ACP => CoA + CO2 + 3-oxododecanoyl-acp (rxn25740; gapfilling)
H+ + Malonyl-CoA + Dodecanoyl-ACP => CoA + CO2 + 3-oxotetradecanoyl-acp (rxn25741; gapfilling)
H+ + Malonyl-CoA + Myristoyl-ACPs <=> CoA + CO2 + 3-oxohexadecanoyl-acp (rxn25742; gapfilling)
NADH + H+ + Crotonyl-ACPs <=> NAD + Butyryl-ACP (rxn25743; gapfilling)
NAD + Decanoyl-ACP <=> NADH + H+ + Trans-D2-decenoyl-ACPs (rxn25747; gapfilling)
NAD + Myristoyl-ACPs <=> NADH + 2 H+ + (2E)-Tetradecenoyl-[acp] (rxn25750; gapfilling)
O2 + Donor-H2 + Linoleoyl-groups <=> 2 H2O + Acceptor + Alpha-linolenoyl-groups (rxn25755; gapfilling)
O2 + Donor-H2 + Oleoyl-groups <=> 2 H2O + Acceptor + Linoleoyl-groups (rxn25758; gapfilling)
H+ + cis-octadec-9-enoyl-coa + Lipids <=> CoA + Oleoyl-groups (rxn25761; gapfilling)
ATP + CoA + Linoleate => PPi + AMP + Linoleoyl-CoA (rxn25762; gapfilling)
ATP + L-Phenylalanine + NRPS-PCP-Proteins <=> PPi + AMP + (3R)-3-amino-4-phenylbutan-2-one-[NRPS-pcp] (rxn25764; gapfilling)
4 ATP + Ornithine + L-Leucine + L-Proline + L-Valine + (3R)-3-amino-4-phenylbutan-2-one-[NRPS-pcp] <=> 4 PPi + 4 AMP + 4 H+ + 5-amino-2-(2-{[1-(2-amino-3-phenylpropanoyl)pyrrolidin-2-yl]formamido}-3-methylbutanamido)-N-(5-methyl-2-oxohexan-3-yl)pentanamide-[acp] (rxn25765; gapfilling)
2 5-amino-2-(2-{[1-(2-amino-3-phenylpropanoyl)pyrrolidin-2-yl]formamido}-3-methylbutanamido)-N-(5-methyl-2-oxohexan-3-yl)pentanamide-[acp] <=> 2 H+ + Gramicidin S + 2 NRPS-PCP-Proteins (rxn25766; gapfilling)
O2 + H+ + Linoleate + NADH-P-OR-NOP <=> H2O + Vernolic acid + NAD-P-OR-NOP (rxn25774; gapfilling)
H2O + Iminodiacetate => Glycine + Glyoxalate + 2 H+ (rxn25779; gapfilling)
CPD-10363 + D-Galactosyl-12-diacyl-glycerols <=> 1,2-Diacyl-sn-glycerol + CPD-10364 (rxn25788; gapfilling)
NADPH + IdB 1027 <=> H2O + NADP + (-)-Epicatechin (rxn25790; gapfilling)
Malonate + Malonate-Decarboxylases-Acetyl-Form <=> Acetate + Malonate-Decarboxylases-Malonyl-Form (rxn25792; gapfilling)
H+ + Malonate-Decarboxylases-Malonyl-Form <=> CO2 + Malonate-Decarboxylases-Acetyl-Form (rxn25793; gapfilling)
Tetrahydrofolate + 3-Methylthiopropionate <=> 5-Methyltetrahydrofolate + 3-mercaptopropanoic acid (rxn25796; gapfilling)
NADH + H+ + DMSO <=> H2O + NAD + Methyl sulfide (rxn25797; gapfilling)
2-Oxoglutarate + L-Serine <=> L-Glutamate + Hydroxypyruvate (rxn25799; gapfilling)
2 H+ + 2-NO-4,6-dinitrotoluene <=> 2-Hydroxylamino-4,6-dinitrotoluene (rxn25801; gapfilling)
2-Hydroxylamino-4,6-dinitrotoluene + UDP-GLUCOSE => UDP + H+ + 2-HADNT O-glucoside (rxn25802; gapfilling)
2 H+ + 2-Hydroxylamino-4,6-dinitrotoluene <=> H2O + 2-Amino-4,6-dinitrotoluene (rxn25803; gapfilling)
2-Amino-4,6-dinitrotoluene + UDP-GLUCOSE => UDP + H+ + 2-ADNT glucoside (rxn25804; gapfilling)
2 H+ + 4-NO-2,6-dinitrotoluene <=> 4-Hydroxylamino-2,6-dinitrotoluene (rxn25806; gapfilling)
4-Hydroxylamino-2,6-dinitrotoluene + UDP-GLUCOSE => UDP + H+ + 4-HADNT O-glucoside (rxn25807; gapfilling)
4-Hydroxylamino-2,6-dinitrotoluene + UDP-GLUCOSE => UDP + H+ + 4-HADNT C-glucoside (rxn25808; gapfilling)
2 H+ + 4-Hydroxylamino-2,6-dinitrotoluene <=> H2O + 4-Amino-2,6-dinitrotoluene (rxn25809; gapfilling)
4-Amino-2,6-dinitrotoluene + UDP-GLUCOSE => UDP + H+ + 4-ADNT glucoside (rxn25810; gapfilling)
2-Hydroxylamino-4,6-dinitrotoluene + UDP-GLUCOSE => UDP + H+ + 2-HADNT C-glucoside (rxn25812; gapfilling)
4-methylthio 2-oxobutyrate + Donor-H2 <=> Acceptor + 2-hydroxy-4-methylthiobutanoate (rxn25813; gapfilling)
2-hydroxy-4-methylthiobutanoate + Methylated-methyl-acceptors <=> 4-dimethylsulfonio-2-hydroxybutyrate + Demethylated-methyl-acceptors (rxn25814; gapfilling)
H2O + 4-dimethylsulfonio-2-hydroxybutyrate => CO2 + 4 H+ + DMSP (rxn25816; gapfilling)
H+ + S-Methyl-L-methionine => CO2 + DMSP-amine (rxn25817; gapfilling)
H2O + O2 + DMSP-amine => NH3 + H2O2 + 3-dimethylsulfoniopropionaldehyde (rxn25818; gapfilling)
H2O + NAD + 3-dimethylsulfoniopropionaldehyde <=> NADH + 2 H+ + DMSP (rxn25819; gapfilling)
H+ + S-Methyl-L-methionine + 2-Oxo-carboxylates <=> CO2 + Amino-Acids-20 + 3-dimethylsulfoniopropionaldehyde (rxn25821; gapfilling)
H2O + Methyl sulfide + 2 Oxidized-cytochromes-c2 <=> 2 H+ + DMSO + 2 Reduced-cytochromes-c2 (rxn25825; gapfilling)
NADPH + O2 + H+ + Methyl sulfide <=> H2O + NADP + DMSO (rxn25826; gapfilling)
NADPH + O2 + H+ + DMSO <=> H2O + NADP + Dimethyl sulfone (rxn25827; gapfilling)
O2 + FMNH2 + Dimethyl sulfone <=> FMN + Formaldehyde + 3 H+ + methanesulfonate (rxn25828; gapfilling)
NH3 + Oxaloacetate => H2O + Iminoaspartate (rxn25829; gapfilling)
Biotinylated-MadF-Proteins + Malonate-Decarboxylases-Malonyl-Form <=> Carboxylated-Biotinylated-MadF-Proteins + Malonate-Decarboxylases-Acetyl-Form (rxn25830; gapfilling)
ATP + Acetate + Malonate-Decarboxylases-Thiol-Form <=> PPi + AMP + Malonate-Decarboxylases-Acetyl-Form (rxn25831; gapfilling)
H2O + PHOSPHATIDYL-MYO-INOSITOL-45-BISPHOSPHA <=> Phosphate + 1-PHOSPHATIDYL-1D-MYO-INOSITOL-5-PHOSPHA (rxn25833; gapfilling)
L-Cysteine + ThiI-L-cysteine <=> L-Alanine + H+ + ThiI-S-sulfanylcysteine (rxn25837; gapfilling)
H+ + Adenylated-ThiS-Proteins + ThiI-S-sulfanylcysteine <=> AMP + Sulfur-Carrier-Proteins-ThiI + Thiocarboxyadenylated-ThiS-Proteins (rxn25838; gapfilling)
ATP + H+ + Thi-S <=> PPi + Adenylated-ThiS-Proteins (rxn25839; gapfilling)
(25S)-3alpha,7alpha,12alpha-Trihydroxy-5beta-cholestan-26-oyl-CoA + Acceptor <=> (24E)-3alpha,7alpha,12alpha-trihydroxy-5beta-cholest-24-enoyl-CoA + Donor-H2 (rxn25842; gapfilling)
NAD + (24R)-hydroxy,(25R)-trihydroxycholestanoyl-CoA <=> NADH + H+ + 3alpha,7alpha,12alpha-Trihydroxy-5beta-24-oxocholestanoyl-CoA (rxn25844; gapfilling)
NADP + 16-Hydroxypalmitate <=> NADPH + H+ + 16-Oxo-palmitate (rxn25847; gapfilling)
H2O + NADP + 16-Oxo-palmitate <=> NADPH + 2 H+ + Hexadecanedioate (rxn25848; gapfilling)
Oleate + A-LIPID-HYDROPEROXIDE <=> cis-9,10-Epoxystearic acid + Alcohols (rxn25849; gapfilling)
S-Adenosyl-L-methionine + Chrysosplenol C <=> S-Adenosyl-homocysteine + H+ + Chrysosplenetin (rxn25855; gapfilling)
cis-indole-2,3-dihydrodiol => H2O + Indoxyl (rxn25856; gapfilling)
2 NADH + O2 + indol => 2 NAD + cis-indole-2,3-dihydrodiol (rxn25857; gapfilling)
H+ + Arsenate + Red-Glutaredoxins <=> H2O + Arsenite + Ox-Glutaredoxins (rxn25858; gapfilling)
O2 + 2 Indoxyl => 2 H2O + cystoceva (rxn25859; gapfilling)
S-Adenosyl-L-methionine + Indoleacetate <=> S-Adenosyl-homocysteine + IAA methyl ester (rxn25866; gapfilling)
Provitamin D3 + UV <=> Previtamin D(3) (rxn25868; gapfilling)
Previtamin D(3) + deltaH <=> Vitamin D3 (rxn25869; gapfilling)
H2O + p-Ethylphenol + Acceptor <=> S-1-(4-hydroxyphenyl)-ethanol + Donor-H2 (rxn25870; gapfilling)
NAD + S-1-(4-hydroxyphenyl)-ethanol <=> NADH + H+ + 4'-Hydroxyacetophenone (rxn25871; gapfilling)
2 H2O + ATP + CO2 + 4'-Hydroxyacetophenone => 2 Phosphate + AMP + 3 H+ + 4-hydroxybenzoyl-acetate (rxn25872; gapfilling)
ATP + CoA + 4-hydroxybenzoyl-acetate => PPi + AMP + 4-hydroxybenzoyl-acetyl-CoA (rxn25873; gapfilling)
CoA + 4-hydroxybenzoyl-acetyl-CoA <=> Acetyl-CoA + 4-Hydroxybenzoyl-CoA (rxn25874; gapfilling)
NADPH + O2 + H+ + 5beta-Cholestane-3alpha,7alpha-diol => H2O + NADP + (25R)-5beta-cholestane-3alpha,7alpha,26-triol (rxn25880; gapfilling)
NAD + (25R)-5beta-cholestane-3alpha,7alpha,26-triol <=> NADH + H+ + (25R)-3alpha,7alpha-dihydroxy-5beta-cholestan-26-al (rxn25881; gapfilling)
H2O + NAD + (25R)-3alpha,7alpha-dihydroxy-5beta-cholestan-26-al <=> NADH + 2 H+ + 3alpha,7alpha-Dihydroxy-5beta-cholestanate (rxn25882; gapfilling)
H2O + (24E)-3alpha,7alpha-dihydroxy-5beta-cholest-24-enoyl-CoA <=> (24R,25R)-3alpha,7alpha,24-trihydroxy-5beta-cholestanoyl CoA (rxn25885; gapfilling)
NAD + (24R,25R)-3alpha,7alpha,24-trihydroxy-5beta-cholestanoyl CoA <=> NADH + H+ + 3alpha,7alpha-dihydroxy-24-oxo-5beta-cholestanoyl CoA (rxn25887; gapfilling)
CoA + 3alpha,7alpha-dihydroxy-24-oxo-5beta-cholestanoyl CoA <=> Propionyl-CoA + Chenodeoxycholoyl-CoA (rxn25889; gapfilling)
O2 + 2-Oxoglutarate + MCPA => CO2 + Succinate + Glyoxalate + 4-Chloro-2-methylphenol (rxn25896; gapfilling)
NADPH + O2 + H+ + 4-Chloro-2-methylphenol => H2O + NADP + 5-Chloro-3-methylcatechol (rxn25897; gapfilling)
NADH + O2 + H+ + 3-chlorobenzoate => NAD + 3-chloro-3,5-cyclohexadiene-l,2-diol-1-carboxylate (rxn25900; gapfilling)
NADH + O2 + H+ + 3-chlorobenzoate => NAD + 5-chloro-3,5-cyclohexadiene-l,2-diol-1-carboxylate (rxn25901; gapfilling)
NAD + 3-chloro-3,5-cyclohexadiene-l,2-diol-1-carboxylate => NADH + CO2 + 3-Chlorocatechol (rxn25902; gapfilling)
NAD + 5-chloro-3,5-cyclohexadiene-l,2-diol-1-carboxylate => NADH + CO2 + 4-Chlorocatechol (rxn25903; gapfilling)
1,2,4,5-tetrachlorobenzene dihydrodiol <=> H+ + Cl- + 3,4,6-Trichlorocatechol (rxn25905; gapfilling)
NAD + 1,2-dichlorobenzene dihydrodiol => NADH + H+ + 3,4-dichlorocatechol (rxn25907; gapfilling)
NAD + 1,2,3-trichlorobenzene dihydrodiol => NADH + H+ + 3,4,5-trichlorocatechol (rxn25909; gapfilling)
O2 + 3,4-dichlorocatechol => 2 H+ + 2,3-dichloro-cis,cis-muconate (rxn25910; gapfilling)
NADH + 5-chloromaleylacetate <=> NAD + Cl- + Maleylacetate (rxn25911; gapfilling)
2,3-dichloro-cis,cis-muconate <=> Cl- + 5-chloro-4-carboxymethylene-but-2-en-4-olide (rxn25912; gapfilling)
H2O + 5-chloro-4-carboxymethylene-but-2-en-4-olide => H+ + 5-chloromaleylacetate (rxn25913; gapfilling)
(+)-5-chloromuconolactone <=> H+ + Cl- + trans-4-Carboxymethylenebut-2-en-4-olide (rxn25915; gapfilling)
H+ + 2-chloro-4-methyl-cis,cis-muconate <=> 2-chloro-4-methyl-cis-dienelactone (rxn25917; gapfilling)
H+ + 2-chloro-4-methyl-cis,cis-muconate => 5-chloro-3-methyl-cis-dienelactone (rxn25918; gapfilling)
O2 + 5-Chloro-3-methylcatechol => 2 H+ + 4-chloro-2-methyl-cis,cis-muconate (rxn25921; gapfilling)
4-chloro-2-methyl-cis,cis-muconate <=> Cl- + 2-methyl-cis-dienelactone (rxn25922; gapfilling)
4-chloro-2-methyl-cis,cis-muconate <=> Cl- + 2-methyl-trans-dienelactone (rxn25923; gapfilling)
H+ + 4-chloro-2-methyl-cis,cis-muconate <=> 3-chloro-5-methyl-muconolactone (rxn25924; gapfilling)
NAD + 5-chloro-3-methyl benzene dihydrodiol => NADH + H+ + 5-Chloro-3-methylcatechol (rxn25926; gapfilling)
NAD + 3-chlorobenzyl alcohol <=> NADH + H+ + 3-chlorobenzaldehyde (rxn25928; gapfilling)
H2O + NAD + 3-chlorobenzaldehyde <=> NADH + 2 H+ + 3-chlorobenzoate (rxn25930; gapfilling)
NADPH + H+ + 2 Farnesyldiphosphate => NADP + 2 PPi + C30 botryococcene (rxn25931; gapfilling)
H2O + 1,3,6,8-Naphthalenetetrol <=> 5 H+ + Flaviolin (rxn25941; gapfilling)
5 CoA + CO2 + 1,3,6,8-Naphthalenetetrol => 5 Malonyl-CoA (rxn25942; gapfilling)
UDP-galactose + Sucrose <=> UDP + H+ + alpha-D-Gal-(1->3)-alpha-D-Gal-(1->2)-beta-D-Fru (rxn25943; gapfilling)
2 H+ + Ox-Thioredoxin + 2 Reduced-ferredoxins <=> 2 Oxidized-ferredoxins + Red-Thioredoxin (rxn25944; gapfilling)
CoA + 3-Oxopropanoate + NAD-P-OR-NOP <=> CO2 + Acetyl-CoA + NADH-P-OR-NOP (rxn25951; gapfilling)
13 Isopentenyldiphosphate + Farnesyldiphosphate => 13 PPi + di-trans, poly-cis-polyprenyl diphosphate (C80) (rxn25952; gapfilling)
H2O + di-trans, poly-cis-polyprenyl diphosphate (C80) => PPi + di-trans, poly-cis-polyprenol (C80) (rxn25953; gapfilling)
NADPH + H+ + di-trans, poly-cis-polyprenol (C80) => NADP + DOLICHOL (rxn25954; gapfilling)
2 D-Galactosyl-12-diacyl-glycerols <=> 1,2-Diacyl-sn-glycerol + Galactosyl-galactosyl-diacyl-glycerols (rxn25955; gapfilling)
H2O + UDP-N-acetylglucosamine => UDP + H+ + N-acetyl-beta-D-mannosamine (rxn25962; gapfilling)
CTP + Neu5Ac => PPi + CMP-N-acetylneuraminate (rxn25964; gapfilling)
Phosphoenolpyruvate + 5 H+ + D-mannose-6-phosphate => Phosphate + 2-keto-3-deoxy-D-glycero-D-galacto-nononate-9-phosphate (rxn25966; gapfilling)
H2O + 2-keto-3-deoxy-D-glycero-D-galacto-nononate-9-phosphate <=> Phosphate + 2-keto-3-deoxy-D-glycero-D-galacto-nononate (rxn25967; gapfilling)
CTP + 2-keto-3-deoxy-D-glycero-D-galacto-nononate => PPi + CMP-2-keto-3-deoxy-D-glycero-D-galacto-nononate (rxn25968; gapfilling)
H2O + Acceptor + Deoxy-Ribonucleoside-Diphosphates <=> Donor-H2 + Ribonucleoside-Diphosphates (rxn25974; gapfilling)
CoA + Pyruvate-dehydrogenase-acetylDHlipoyl => Acetyl-CoA + Pyruvate-dehydrogenase-dihydrolipoate (rxn25978; gapfilling)
CO2 + Pyruvate-dehydrogenase-acetylDHlipoyl => Pyruvate + H+ + Pyruvate-dehydrogenase-lipoate (rxn25979; gapfilling)
Lipoyl-ACP + Apo-GcvH <=> ACP + PROTEIN-LIPOYLLYSINE (rxn25980; gapfilling)
ATP + H+ + (R)-Lipoic acid + Apo-GcvH <=> PPi + AMP + PROTEIN-LIPOYLLYSINE (rxn25981; gapfilling)
CoA + Oxo-glutarate-dehydro-suc-DH-lipoyl => Succinyl-CoA + Oxo-glutarate-dehydrogenase-DH-lipoyl (rxn25982; gapfilling)
S-Adenosyl-L-methionine + tRNA-with-7-aminomethyl-7-deazaguanine <=> L-Methionine + H+ + Adenine + tRNAs-containing-epoxy-quenosine (rxn25988; gapfilling)
kdo2-lipid a + Phospholipids <=> hepta-acylated KDO(2)-lipid (A) + A-GLYCEROL-ESTER (rxn25992; gapfilling)
L-1-PHOSPHATIDYL-GLYCEROL + Prolipoproteins <=> DL-Glyceryl 1-phosphate + Diacylglycerol-Prolipoproteins (rxn25995; gapfilling)
kdo2-lipid a + 2 Undecaprenyl phosphate alpha-L-Ara4N <=> 2 di-trans,poly-cis-Undecaprenyl phosphate + 4'-alpha-L-Ara4N-alpha-Kdo-(2->4)-alpha-Kdo-(2->6)-[P4'-alpha-L-ara4N]-lipid A (rxn25998; gapfilling)
H2O + Selenite + Acceptor <=> Selenate + Donor-H2 (rxn26004; gapfilling)
H+ + Malonyl-acyl-carrierprotein- + Cis-delta-3-decenoyl-ACPs <=> CO2 + ACP + a 3-oxo-cis-delta5-dodecenoyl-[acp] (rxn26005; gapfilling)
NADPH + a 3-oxo-cis-delta5-dodecenoyl-[acp] <=> NADP + a 3-hydroxy cis delta5-dodecenoyl-[acp] (rxn26006; gapfilling)
a 3-hydroxy cis delta5-dodecenoyl-[acp] <=> H2O + H+ + Trans-D3-cis-D5-dodecenoyl-ACPs (rxn26007; gapfilling)
NADPH + Trans-D3-cis-D5-dodecenoyl-ACPs <=> NADP + H+ + Cis-Delta5-dodecenoyl-ACPs (rxn26008; gapfilling)
ATP + L-Serine + H+ + SEC-tRNAs <=> PPi + AMP + L-seryl-SEC-tRNAs (rxn26009; gapfilling)
Isovaleryl-CoA + ETF-Oxidized <=> Dimethylacryloyl-CoA + ETF-Reduced (rxn26011; gapfilling)
GTP + H+ + Molybdoenzyme molybdenum cofactor <=> PPi + MGD (rxn26021; gapfilling)
H2O2 + Red-Thioredoxin => 2 H2O + Ox-Thioredoxin (rxn26026; gapfilling)
NADPH + H+ + ETR-Quinones <=> NADP + ETR-Quinols (rxn26027; gapfilling)
O2 + FMNH2 + Alkanesulfonates <=> H2O + FMN + Sulfite + Aldehydes (rxn26030; gapfilling)
O2 + 2,3-Dihydroxybenzoate => 2 H+ + 2-carboxymuconate (rxn26033; gapfilling)
O2 + 4 H+ + 4 Cu(I) => 2 H2O + 4 Cu2+ (rxn26035; gapfilling)
L-Cysteine + L-Cysteine-Desulfurases <=> L-Alanine + H+ + Persulfurated-L-cysteine-desulfurases (rxn26037; gapfilling)
beta-D-Fructose 6-phosphate <=> Glyceraldehyde3-phosphate + Glycerone (rxn26038; gapfilling)
H2O + cleaved-lipoprotein-signal-peptide <=> Peptides (rxn26040; gapfilling)
General-Protein-Substrates <=> L-Arginine + Peptides (rxn26044; gapfilling)
2 O2 + Menadiol <=> 2 H+ + 2 O2- + Menadione (rxn26051; gapfilling)
H2O + Cytidine <=> Cytosine + RIBOSE (rxn26065; gapfilling)
H2O + Xanthosine <=> XAN + RIBOSE (rxn26066; gapfilling)
H2O + Guanosine <=> Guanine + RIBOSE (rxn26067; gapfilling)
H2O + Deoxy-Ribonucleoside-Monophosphates <=> Phosphate + Deoxy-Ribonucleosides (rxn26068; gapfilling)
H2 + Acceptor <=> Donor-H2 (rxn26071; gapfilling)
CPD0-2351 <=> CPD0-2354 + Ribonucleoside-Monophosphates (rxn26074; gapfilling)
RNA-Holder <=> Nucleoside-Monophosphates (rxn26075; gapfilling)